5-aminoimidazole ribonucleotide biosynthesis I (PWY-6121)

Organism: Pseudomonas aeruginosa PAO1
Source: PAMDB

Proteins
Amidophosphoribosyltransferase (purF, PA3108); Phosphoribosylamine--glycine ligase (purD, PA4855); Phosphoribosylglycinamide formyltransferase (purN, PA0944); Phosphoribosylformylglycinamidine synthase (purL, PA3763); Phosphoribosylformylglycinamidine cyclo-ligase (purM, PA0945)

Metabolites
5-amino-1-(5-phospho-beta-D-ribosyl)imidazole; 2-(formamido)-N1-(5-phospho-beta-D-ribosyl)acetamidine; 10-formyl-tetrahydrofolate; tetrahydrofolate; N2-formyl-N1-(5-phospho-beta-D-ribosyl)glycinamide; glycine; ATP; H+; ADP; phosphate; N1-(5-phospho-beta-D-ribosyl)glycinamide; L-glutamate; diphosphate; 5-phospho-beta-D-ribosylamine; 5-phospho-alpha-D-ribose+1-diphosphate; L-glutamine; H2O